Pdzd7 (MGI:MGI:3608325)
GO-CAM causal activity model. Organism: Mus musculus.

Annotated activities:
- Pdzd7 has identical protein binding; input Pdzd7 [PMID 25406310]
- Pdzd7 acts causally upstream of or within establishment of protein localization (occurs in cochlea; occurs in cochlear inner hair cell; primary input Ush2a) [PMID 24334608]
- Pdzd7 acts causally upstream of or within detection of mechanical stimulus involved in sensory perception of sound (occurs in cochlear outer hair cell; occurs in cochlea) [PMID 24334608]
- Pdzd7 acts causally upstream of or within establishment of protein localization (occurs in cochlear outer hair cell; occurs in cochlea; primary input Ush2a) [PMID 24334608]
- Pdzd7 acts causally upstream of or within establishment of protein localization (occurs in cochlea; occurs in cochlear inner hair cell; primary input Whrn) [PMID 24334608]
- Pdzd7 acts causally upstream of or within auditory receptor cell stereocilium organization (occurs in cochlear outer hair cell; occurs in cochlea) [PMID 24334608]
- Pdzd7 acts causally upstream of or within establishment of protein localization (occurs in cochlea; occurs in cochlear outer hair cell; primary input Adgrv1) [PMID 24334608]
- Pdzd7 acts causally upstream of or within establishment of protein localization (occurs in cochlea; occurs in cochlear outer hair cell; primary input Whrn) [PMID 24334608]
- Pdzd7 acts causally upstream of or within establishment of protein localization (occurs in cochlea; occurs in cochlear inner hair cell; primary input Adgrv1) [PMID 24334608]
- Pdzd7 acts causally upstream of or within auditory receptor cell development [PMID 24334608]
- Pdzd7 has protein binding; input Whrn [PMID 25406310]
- Pdzd7 has protein binding; input Ush1c; occurs in retina [PMID 19028668]
Other statements:
- Pdzd7 (located in stereocilia ankle link (part of cochlea; part of cochlear inner hair cell)) [PMID 24334608]
- Pdzd7 (located in stereocilia ankle link (part of cochlear outer hair cell; part of cochlea)) [PMID 24334608]
- Pdzd7 (located in stereocilium (part of cochlea; part of cochlear inner hair cell)) [PMID 31448880]
- Pdzd7 (located in stereocilium (part of cochlea; part of cochlear outer hair cell)) [PMID 31448880]
- Pdzd7 (part of USH2 complex) [PMID 25406310]